Lipopolysaccharide biosynthesis (PW000831, pae00540)

Organism: Pseudomonas aeruginosa PAO1
Source: PAMDB

Proteins:
2-dehydro-3-deoxyphosphooctonate aldolase (kdsA, PA3636); 3-deoxy-D-manno-octulosonic-acid transferase (waaA, PA4988); 3-deoxy-manno-octulosonate cytidylyltransferase (kdsB, PA2979); ADP-L-glycero-D-manno-heptose-6-epimerase (hldD, PA3337); Acyl-[acyl-carrier-protein]--UDP-N-acetylglucosamine O-acyltransferase (lpxA, PA3644); Arabinose 5-phosphate isomerase (kdsD, PA4457); Bifunctional protein glmU (glmU, PA5552); Bifunctional protein hldE (hldE, PA4996); Glucosamine--fructose-6-phosphate aminotransferase [isomerizing] (glmS, PA5549); Lipid A export ATP-binding/permease protein msbA (msbA, PA4997); Lipid-A-disaccharide synthase (lpxB, PA3643); Lipopolysaccharide core biosynthesis protein rfaG (rfaG, PA5010); Lipopolysaccharide core heptose(I) kinase rfaP (rfaP, PA5009); Lipopolysaccharide export system ATP-binding protein lptB (lptB, PA4461); Lipopolysaccharide export system permease protein lptF (lptF, PA3828); Lipopolysaccharide export system permease protein lptG (lptG, PA3827); Lipopolysaccharide export system protein lptA (lptA, PA0005); Lipopolysaccharide export system protein lptC (lptC, PA4459); Lipopolysaccharide heptosyltransferase 1 (rfaC, PA5011); Phosphoglucosamine mutase (glmM, PA4749); Tetraacyldisaccharide 4'-kinase (lpxK, PA2981); UDP-3-O-[3-hydroxymyristoyl] N-acetylglucosamine deacetylase (lpxC, PA4406); UDP-3-O-[3-hydroxymyristoyl] glucosamine N-acyltransferase (lpxD, PA3646)

Metabolites:
(2-N,3-O-bis(3-Hydroxytetradecanoyl)-4-O-phosphono-beta-D-glucosaminyl)-(1->6)-(2-N,3-O-bis(3-hydroxytetradecanoyl)-beta-D-glucosaminyl phosphate); (KDO)2-lipid A; (heptosyl)2-Kdo2-lipid A; 1,2-Diacyl-sn-glycerol (didodecanoyl, n-C12:0); 2,3,2',3'-Tetrakis(3-hydroxytetradecanoyl)-D-glucosaminyl-1,6-beta-D-glucosamine 1-phosphate; 2,3,2'3'-Tetrakis(3-hydroxytetradecanoyl)-D-glucosaminyl-1,6-beta-D-glucosamine 1,4'-bisphosphate; 2,3,2'3'-Tetrakis(beta-hydroxymyristoyl)-D-glucosaminyl-1,6-beta-D-glucosamine 1,4'-bisphosphate; 2,3-Bis(3-hydroxytetradecanoyl)-beta-D-glucosaminyl 1-phosphate; 2,3-bis[(3R)-3-hydroxymyristoyl]-α-D-glucosaminyl 1-phosphate; 3-Deoxy-D-manno-octulosonate; 3-Deoxy-D-manno-octulosonate 8-phosphate; ADP; ADP-D-Glycero-D-manno-heptose; ADP-L-Glycero-D-manno-heptose; ADP-L-glycero-beta-D-manno-heptose; Acetic acid; Acetyl-CoA; Adenosine triphosphate; CMP-3-Deoxy-D-manno-octulosonate; Coenzyme A; Cytidine monophosphate; Cytidine triphosphate; D-Arabinose 5-phosphate; D-Fructose; D-Glycero-D-manno-heptose 1,7-bisphosphate; D-Glycero-D-manno-heptose 1-phosphate; D-Glycero-D-manno-heptose 7-phosphate; D-Ribulose 5-phosphate; D-Sedoheptulose 7-phosphate; D-glycero-beta-D-manno-heptose 7-phosphate; Fructose 6-phosphate; Glucosamine 6-phosphate; Glucosamine-1P; Glucosyl-heptosyl2-KDO2-lipid A; Glucosyl-heptosyl2-KDO2-lipid A-phosphate; Heptosyl-KDO2-lipid A; Heptosyl2-KDO2-lipid A; Hydrogen ion; KDO(2)-lipid IV(A); KDO-lipid IV(A); KDO2-Lipid A; L-Glutamate; L-Glutamine; LPS (1-O-antigen); LPS (4-O-antigen); Lipid A; Lipid A-core; N-Acetyl-glucosamine 1-phosphate; PE(12:0/10:0); Phosphate; Phosphoenolpyruvic acid; Phosphoethanolamine KDO(2)-lipid (A); Pyrophosphate; Ra-LPS; UDP-2,3-Bis(3-hydroxytetradecanoyl)glucosamine; UDP-2-N,3-O-bis[(3R)-3-hydroxytetradecanoyl]-α-D-glucosamine; UDP-3-O-(3-Hydroxymyristoyl)-N-acetylglucosamine; UDP-3-O-(3-Hydroxytetradecanoyl)-D-glucosamine; UDP-3-O-[(3R)-3-hydroxymyristoyl]-N-acetyl-α-D-glucosamine; UDP-Glucose; Uridine 5'-diphosphate; Uridine 5'-monophosphate; Uridine diphosphate-N-acetylglucosamine; Uridine diphosphategalactose; Uridine triphosphate; Water; a-Kdo-(2->4)-a-Kdo-(2->6)-lipid IVA; alpha-Kdo-(2??)-lipid IVA; glucosyl-(heptosyl)2-Kdo2-lipid A; glucosyl-(heptosyl)2-Kdo2-lipid A-phosphate

Reactions of these enzymes among the pathway's metabolites:
1. Glucosamine-1P + Acetyl-CoA => N-Acetyl-glucosamine 1-phosphate + Coenzyme A + Hydrogen ion; enzyme: Bifunctional protein glmU (glmU)